A KEGG ortholog group

[Pathways]
- Pathogenic Escherichia coli infection (map05130)

[Modules]
- EHEC/EPEC pathogenicity signature, T3SS and effectors (M00542)

[Networks]
- Pathogenic Escherichia coli (nt06180)
- TNF signaling (nt06516)
- Apoptosis (nt06524)
- Escherichia NleH1 to TNF-NFKB signaling pathway (N00932)
- Escherichia NleH to intrinsic apoptotic pathway (N00938)

The ortholog described above: non-LEE-encoded effector NleH
KEGG ortholog K16042
Symbol: nleH

[References]
- Royan SV et al. Enteropathogenic E. coli non-LEE encoded effectors NleH1 and NleH2 attenuate NF-kappaB activation. Mol Microbiol 78:1232-45 (2010) doi:10.1111/j.1365-2958.2010.07400.x
